wax esters biosynthesis II

Organisms with evidence: Arabidopsis thaliana, Homo sapiens, Rattus norvegicus, Botryococcus braunii BOT88-2, Botryococcus braunii, Petunia x hybrida, Simmondsia chinensis, Acinetobacter baylyi ADP1
Source: MetaCyc

Reaction steps:
1. a long-chain fatty acid + coenzyme A + ATP => a long-chain fatty acyl-CoA + diphosphate + AMP (EC 6.2.1.3; RXN-7904)
   enzyme: long-chain-fatty-acid-CoA ligase [Arabidopsis thaliana], encoded by LACS5 (At4g11030), LACS3 (At1g64400), LACS1 (At2g47240), LACS4 (At4g23850), LACS8 (At2g04350)
   enzyme: long-chain-fatty-acid-CoA ligase [Arabidopsis thaliana], encoded by LACS9 (At1g77590); located in plastid envelope
   enzyme: long-chain acyl-CoA synthetase [Arabidopsis thaliana], encoded by LACS7 (At5g27600), LACS6 (At3g05970); located in peroxisome
   enzyme: Very long-chain acyl-CoA synthetase [Homo sapiens], encoded by SLC27A2 (O14975); located in peroxisomal membrane, endoplasmic reticulum, peroxisomal lumen
   enzyme: long-chain acyl-CoA synthetase [Rattus norvegicus], encoded by Acs1 (P18163); cofactors: Mg2+; inhibited by triacsin C (competitive), 5,8,11,14-icosatetraynoate; located in endoplasmic reticulum membrane, mitochondrion
   enzyme: long-chain-fatty-acid—CoA ligase [Homo sapiens], encoded by ACSL1 (P33121)
   enzyme: long-chain-fatty-acid—CoA ligase, gene not recorded
   enzyme: long-chain-fatty-acid-CoA ligase [Botryococcus braunii], encoded by FX056196
2. a long-chain fatty acyl-CoA + NADH + H+ => a long-chain fatty aldehyde + coenzyme A + NAD+ (EC 1.2.1.-; RXN-13273)
   enzyme: acyl-CoA reductase (NADH) [Botryococcus braunii], encoded by P93052
   enzyme: long-chain acyl-CoA reductase [Botryococcus braunii], encoded by U80676 (Q7M1E9)
3. a long-chain fatty aldehyde + NADH + H+ => a long-chain fatty alcohol + NAD+ (EC 1.2.1.-; RXN-13293)
   no enzyme is linked to this step in the database
4. a long-chain fatty acyl-CoA + a long-chain fatty alcohol => coenzyme A + a long-chain alcohol--long-chain acyl wax ester (EC 2.3.1.75; 2.3.1.75-RXN)
   enzyme: acyl-CoA:long-chain-alcohol O-acyltransferase [Petunia x hybrida], encoded by WS1 (A3QME3)
   enzyme: wax synthase [Simmondsia chinensis], encoded by WS (Q9XGY6)
   enzyme: long-chain-alcohol O-fatty-acyltransferase [Acinetobacter sp. ADP1], encoded by atfA (ACIAD0832)
   follows step 1

Genes (17): LACS5, LACS9, LACS3, LACS7, LACS1, LACS4, SLC27A2, LACS6, Acs1, LACS8, ACSL1, FX056196, P93052, U80676, WS1, WS, atfA

Identifier: PWY-5885
Synonyms: WS/DGAT biosynthesis; petunia wax biosynthesis
Pathway class: Fatty Acid and Lipid Biosynthesis
Linked pathways: a long-chain fatty acid -> very long chain fatty acid biosynthesis I
Expected taxonomic range: Bacteria; Viridiplantae; Fungi
Expected taxonomic range: Bacteria; Viridiplantae; Fungi
